Pathway figure: Insulin signaling pathway and insulin mimicking function of zinc ions
Paper: Role of Zinc Homeostasis in the Pathogenesis of Diabetes and Obesity. Ayako Fukunaka, et al. Int J Mol Sci. 2018 Feb;19(2):476. PMC5855698, F3
Automatic matches of the figure's words to Homo sapiens gene names (unchecked): AKT3, SLC2A4, IRS1, PIK3R5, AKT1, AKT2, PIK3CA, PIK3CB, PIK3CD, PIK3CG, PDK4, PIK3R6, IRS4, IRS2, PIK3R4, PDK2, PTPN1, PDK3, PDK1, PIK3R3

Caption: Insulin signaling pathway and insulin mimicking function of zinc ions. Insulin binds to the insulin receptor located in the plasma membrane in the peripheral tissues, such as liver and muscle. The insulin-signaling pathway is activated and the glucose transporter GLUT4 is translocated to the plasma membrane. Zinc might inhibit the activity of PTP1B, which activates the insulin-signaling pathway. PI3K, phosphatidylinositol-3-kinase; IRS, insulin receptor substrate; PKD, protein kinase D.
